# MUSTROPH_GO_HYPOXIC-STRESS_CELL-TYPE-UP

Organism: Arabidopsis thaliana
Source: PlantGSEA

GO_more_induced-Differential gene expression analysis of hypoxic stress AND cell types (DatasetsS7 PubmedID:19843695)

Genes (167):
KASI, ERD1, PDIL1-1, ACO2, AT4G37950, AT5G08300, AT4G01020, GAD3, NOV, AT3G02880, EDR2, EMB2763, AT3G02530, KUP9, AT5G66960, CYP86A2, LAC5, AT1G32740, AT4G21820, NAC019, OXA1L, AT4G35850, AT2G43550, BAS, AP2,
TMK1, EOL2, MSH7, AT5G62200, OVA2, MAPKKK20, CEV1, EIF3A, AT4G16450, GMD1, AT5G26710, TWN2, PDE340, ABCG27, AT4G38550, ASP1, ABCB27, AT1G09520, AGD2, ATDAD1, TAAC, AT2G25780, AT1G12000, AT4G30010, PYRD,
AT5G61670, PPC1, SPS1F, HSP60, bZIP58, QUA3, TOM5, AT4G37295, ENGase85A, AT1G24360, QRT1, MGP3, AT1G14550, ABCG20, UDG4, EMB1467, NRPB2, HVT1, PUB18, AT1G22480, CSLC04, HA7, AT3G05190, AT3G55410, AT4G24830,
CYP51G1, AT1G63250, AT1G78280, AT5G56350, AT3G50130, AT2G36580, HST, AT1G17500, PAP2, VP2, EMB3141, AT3G02360, emb2184, HCF243, WRKY53, AT3G58510, PPI1, AT1G72170, STT3B, PGSIP8, LPD1, ACA.l, LTA2, MVD1, CNGC14,
HMG2, AT1G14670, AT2G25990, AT1G61370, LCR68, NUDT3, ftsh4, OXP1, ACA2, emb1027, AT4G19980, mtHsc70-1, MT3, AT1G62020, AT1G63770, AT2G42520, AT4G31760, TT4, NEK6, MTO2, NIA1, AT2G17850, GH9B1, AT5G55070, AT1G50140,
AT1G69020, PDH-E1 BETA, PLAT1, NAD-ME2, CAC2, G3Pp4, LBD41, SUB, ASAT1, EXO70C2, AT1G14910, AT5G49555, KEA2, KAS III, AT1G61100, AT3G42050, LAC3, AT3G58610, AT1G76550, AT1G65280, AT4G26770, HSP60-2, DIT2.1, ABCB12, GSO1,
CYP86A4, RIP1, MRLK, SLD1, DL1C, AT5G08570, AT3G21340, EIF4A1, AT5G52670, GLDP2, KAO2, ABCB25, AT1G70770, UGP1, PDR2, VHA-A3, AT3G57490

Collection: Literature
